Candidate Homo sapiens genes, from OCR of the figure and alias matching: LRP6, LRP5, ROR2, RHO, APC, CTNNB1, NLK

Caption: The 19 Wnt ligands are recognized by cell surface receptors (Frizzled, LRP5/6, and ROR2). These receptor-ligand interactions induce many intracellular signaling/nuclear transcription events as indicated. Also shown are extracellular Wnt ligand modulators (sFRPs and WIF) and other Wnt receptor interacting ligands (R-spondin, Norrin, and Dkk).
Paper: Wnt-Related Molecules and Signaling Pathway Equilibrium in Hematopoiesis. Sachin Malhotra, et al. Cell Stem Cell. ;4(1):27-36. PMC2975490, F1
Pathway figure: Wnt-Related Molecules and Signaling Pathway Equilibrium in Hematopoiesis
